Pathway: heme O biosynthesis
Organism: Burkholderia cenocepacia (strain ATCC BAA-245 / DSM 16553 / LMG 16656 / NCTC 13227 / J2315 / CF5610) (Burkholderia cepacia (strain J2315))

Class: Porphyrin-containing compound metabolism

Sub-pathway: heme O from protoheme
Step 1 of 1: Protoheme IX farnesyltransferase, gene ctaB (BceJ2315_07520), UniProt B4EA84, EC 2.5.1.141
  heme b + (2E,6E)-farnesyl diphosphate + H2O = Fe(II)-heme o + diphosphate [RHEA:28070]
  Location: Cell inner membrane; Multi-pass membrane protein
  Evidence for the pathway: by sequence model
